GLYR1: innate immunity interactions
Curated in InnateDB. Organism: Homo sapiens.

- SUZ12 interacts with GLYR1 (physical association). anti bait coimmunoprecipitation, epithelial cell, prostate gland, PMID 24457600; affinity chromatography technology, PMID 24457600